MNXR166793: reaction in the MetaNetX namespace

Reaction: a 1-acyl-sn-glycero-3-phosphoethanolamine + a triacyl-sn-glycerol = a 1,2-diacyl-sn-glycero-3-phosphoethanolamine + a 1,2-diacyl-sn-glycerol
Not balanced or not checked.
Compounds:
- a 1-acyl-sn-glycero-3-phosphoethanolamine (MNXM1107784; chebi:64381), C6H13NO7P*, charge 0, SMILES [*]C(=O)OC[C@@H](O)COP(=O)([O-])OCC[NH3+]
- a triacyl-sn-glycerol (MNXM732993; chebi:64615), C6H5O6*3, charge 0, SMILES [*]C(=O)OCC(COC([*])=O)OC([*])=O
- a 1,2-diacyl-sn-glycero-3-phosphoethanolamine (MNXM1108118; chebi:64612), C7H12NO8P*2, charge 0, SMILES [*]C(=O)OC[C@H](COP(=O)([O-])OCC[NH3+])OC([*])=O
- a 1,2-diacyl-sn-glycerol (MNXM1108364; chebi:17815), C5H6O5*2, charge 0, SMILES [*]C(=O)OC[C@H](CO)OC([*])=O

The same reaction in each source database:
- Rhea 32847: a 1,2-diacyl-sn-glycero-3-phosphoethanolamine + a 1,2-diacyl-sn-glycerol = a triacyl-sn-glycerol + a 1-acyl-sn-glycero-3-phosphoethanolamine
